Transcription factor: MAF (MAF bZIP transcription factor)
Species: Homo sapiens
Database: HTRIdb
Content: experimentally verified transcription factor binding to human genes, grouped by technique and paper

Chromatin Immunoprecipitation, PMID 20067416 (1):
MMP13

Electrophoretic Mobility Shift Assay, PMID 17490615 (1):
ITGB7
